Pathway: gluconeogenesis
Organism: Nitrosomonas europaea (strain ATCC 19718 / CIP 103999 / KCTC 2705 / NBRC 14298)

Class: Carbohydrate biosynthesis

Member: Fructose-1,6-bisphosphatase class 1, gene fbp (NE0521), UniProt Q82WY3, EC 3.1.3.11
  beta-D-fructose 1,6-bisphosphate + H2O = beta-D-fructose 6-phosphate + phosphate [RHEA:11064]
  Cofactors: Mg(2+)
  Location: Cytoplasm
  Evidence for the pathway: by sequence model
Member: Glucose-6-phosphate isomerase, gene pgi (NE2263), UniProt Q82SP4, EC 5.3.1.9
  alpha-D-glucose 6-phosphate = beta-D-fructose 6-phosphate [RHEA:11816]
  Location: Cytoplasm
  Evidence for the pathway: by sequence model
Member: Triosephosphate isomerase, gene tpiA (NE1779), UniProt Q82TU1, EC 5.3.1.1
  D-glyceraldehyde 3-phosphate = dihydroxyacetone phosphate [RHEA:18585]
  Location: Cytoplasm
  Function: Involved in the gluconeogenesis. Catalyzes stereospecifically the conversion of dihydroxyacetone phosphate (DHAP) to D-glyceraldehyde-3-phosphate (G3P).
  Evidence for the pathway: by sequence model
